Lesiczka2024 - Genome-scale Metabolic Model Midichloria mitochondrii (BioModels MODEL2404170001): Streptomycin biosynthesis
Organism: Candidatus Midichloria mitochondrii
1 reaction and 2 genes.
The model assigns no subsystems; reactions are grouped by the KEGG pathway of their KEGG reaction, so a group may be only a fragment of its pathway.

reaction | equation | compartment | EC | gene rule | PMID
PGMT: Phosphoglucomutase | D-Glucose 1-phosphate <-> D-Glucose 6-phosphate | cytosol | 5.4.2.2, 5.4.2.5, 5.4.2.8 | Ir9_Mm_00958 or Ir9_Mm_01203 | -

Genes: Ir9_Mm_00958, Ir9_Mm_01203